Regulator: ATOH1 (atonal bHLH transcription factor 1)
Organism: Homo sapiens
Source: CollecTRI2
Regulator class: DNA-binding transcription factor
Content: signed links from curated resources and from text mining of abstracts (ExTRI2); counts in brackets are statements of an increase or a decrease

Activated targets (47):
- GAS1 (growth arrest specific 1): ExTRI2; PMID 37824217
- NEUROD1 (neuronal differentiation 1): ExTRI2 (4 up, 2 down); PMID 23225629, 15484817, 12584723, 19609565, 20661473
- SOX9 (SRY-box transcription factor 9): ExTRI2; PMID 34330843
- MUC5AC (mucin 5AC, oligomeric mucus/gel-forming): ExTRI2, GEREDB (2 up, 0 down); PMID 16647036, 23409082
- NR2F6 (nuclear receptor subfamily 2 group F member 6): ExTRI2; PMID 16679559
- SLC7A11 (solute carrier family 7 member 11): ExTRI2; PMID 34187574
- GFAP (glial fibrillary acidic protein): ExTRI2; PMID 20095092
- MIR375 (microRNA 375): ExTRI2 (2 up, 0 down); PMID 31283928
- KRT8 (keratin 8): ExTRI2; PMID 26138479
- DLL1 (delta like canonical Notch ligand 1): ExTRI2; PMID 14757642
- ESPN (espin): ExTRI2 (3 up, 0 down); PMID 17113786, 37084708
- EOMES (eomesodermin): ExTRI2; PMID 16957075
- HES6 (hes family bHLH transcription factor 6): ExTRI2, TRRUST, GOA, SIGNOR, GEREDB, NTNU Curated, DoRothEA_A (11 up, 0 down); PMID 17826772, 16534784
- NTRK3 (neurotrophic receptor tyrosine kinase 3): ExTRI2; PMID 15488319
- NEUROG1 (neurogenin 1): GEREDB; PMID 20495996
- TUB (TUB bipartite transcription factor): ExTRI2; PMID 34819838
- MMP7 (matrix metallopeptidase 7): ExTRI2; PMID 31053533
- ATOH1 (atonal bHLH transcription factor 1): NTNU Curated; PMID 14757642, 17900924, 12642498
- HES1 (hes family bHLH transcription factor 1): ExTRI2 (2 up, 1 down); PMID 21282114, 19281767, 29323051
- POU4F3 (POU class 4 homeobox 3): ExTRI2, GEREDB, NTNU Curated (6 up, 1 down); PMID 19908278, 21958861, 25015561, 23828563, 17113786, 32211215, 22985730, 26209643 and 2 more
- CHRNA1 (cholinergic receptor nicotinic alpha 1 subunit): NTNU Curated; PMID 17961150
- CDKN1B (cyclin dependent kinase inhibitor 1B): ExTRI2; PMID 28512198
- RUNX1 (RUNX family transcription factor 1): ExTRI2; PMID 21085653
- LGR5 (leucine rich repeat containing G protein-coupled receptor 5): ExTRI2 (2 up, 0 down); PMID 26017781, 23333391
- BARHL2 (BarH like homeobox 2): ExTRI2, GEREDB (5 up, 0 down); PMID 18723012, 15788459, 23225629
- MUC6 (mucin 6, oligomeric mucus/gel-forming (gene/pseudogene)): ExTRI2, GEREDB; PMID 16647036
- PDE1C (phosphodiesterase 1C): ExTRI2; PMID 23225629
- MYO7A (myosin VIIA): ExTRI2 (4 up, 0 down); PMID 17113786, 32234638, 32211215, 22985730
- ZIC1 (Zic family zinc finger 1): ExTRI2; PMID 23225629
- MYC (MYC proto-oncogene, bHLH transcription factor): ExTRI2; PMID 34162555
- GFI1 (growth factor independent 1 transcriptional repressor): ExTRI2; PMID 16230531, 23796904, 31956913
- SERPINF1 (serpin family F member 1): ExTRI2; PMID 15488319
- GATA3 (GATA binding protein 3): ExTRI2; PMID 28402854
- DCTN6 (dynactin subunit 6): ExTRI2 (3 up, 0 down); PMID 20501407, 23464457
- C5 (complement C5): ExTRI2; PMID 24586731
- BARHL1 (BarH like homeobox 1): ExTRI2, GEREDB, NTNU Curated (8 up, 2 down); PMID 16384683, 18212062, 23225629, 31096644, 18723012, 11395003, 16307728, 26209643 and 2 more
- BDNF (brain derived neurotrophic factor): ExTRI2, GEREDB (2 up, 0 down); PMID 15844198
- RBFOX3 (RNA binding fox-1 homolog 3): ExTRI2; PMID 28512198
- ZNF532 (zinc finger protein 532): ExTRI2; PMID 34819838
- DEFA6 (defensin alpha 6): ExTRI2 (2 up, 0 down); PMID 26891258
- KRT20 (keratin 20): ExTRI2 (2 up, 0 down); PMID 22147253
- EN1 (engrailed homeobox 1): ExTRI2; PMID 23225629
- MUC2 (mucin 2, oligomeric mucus/gel-forming): ExTRI2, TRRUST, SIGNOR, GEREDB, NTNU Curated (14 up, 1 down); PMID 17000673, 16382053, 22147253, 23464457, 23409082, 18275842, 29786668, 30219232 and 1 more
- JAG2 (jagged canonical Notch ligand 2): ExTRI2; PMID 17113786
- CAMLG (calcium modulating ligand): ExTRI2; PMID 22170629
- FZD3 (frizzled class receptor 3): ExTRI2; PMID 35153658
- ACTN1 (actinin alpha 1): ExTRI2; PMID 16736472

Repressed targets (15):
- ARID2 (AT-rich interaction domain 2): ExTRI2 (1 up, 2 down); PMID 28498550
- CCND1 (cyclin D1): ExTRI2 (0 up, 3 down); PMID 20501407, 23464457
- CDH1 (cadherin 1): GEREDB; PMID 20876657
- ERBB3 (erb-b2 receptor tyrosine kinase 3): ExTRI2; PMID 28304405
- FGFR1 (fibroblast growth factor receptor 1): GEREDB; PMID 20876657
- GLI2 (GLI family zinc finger 2): ExTRI2; PMID 31932349
- HES5 (hes family bHLH transcription factor 5): ExTRI2 (1 up, 1 down); PMID 16679559, 14757642, 29323051
- MUC4 (mucin 4, cell surface associated): ExTRI2 (2 up, 1 down); PMID 27551331
- OTOF (otoferlin): ExTRI2; PMID 32211215
- PHOX2B (paired like homeobox 2B): ExTRI2; PMID 36394266
- RUNX1T1 (RUNX1 partner transcriptional co-repressor 1): ExTRI2; PMID 32553763
- SHH (sonic hedgehog signaling molecule): ExTRI2; PMID 9164841
- SLC17A8 (solute carrier family 17 member 8): ExTRI2 (1 up, 1 down); PMID 32211215, 36687561
- SLC26A5 (solute carrier family 26 member 5): ExTRI2; PMID 32211215, 22573682
- SOX2 (SRY-box transcription factor 2): ExTRI2 (1 up, 2 down); PMID 28892484, 15846349, 27203669

Targets with no sign in the literature, given a positive sign by the database's default rules (12):
- PAX6 (paired box 6): ExTRI2; PMID 25209290
- ATOH7 (atonal bHLH transcription factor 7): ExTRI2, NTNU Curated; PMID 17900924
- PCSK6 (proprotein convertase subtilisin/kexin type 6): ExTRI2, NTNU Curated; PMID 11736660
- SST (somatostatin): ExTRI2; PMID 20080794
- ISL1 (ISL LIM homeobox 1): ExTRI2; PMID 30063705
- RAB15 (RAB15, member RAS oncogene family): ExTRI2; PMID 22427180
- BTG2 (BTG anti-proliferation factor 2): ExTRI2; PMID 15056715
- HRAS (HRas proto-oncogene, GTPase): ExTRI2; PMID 16679559
- DSTN (destrin, actin depolymerizing factor): ExTRI2; PMID 23935742
- CEP131 (centrosomal protein 131): ExTRI2; PMID 30695697
- SPDEF (SAM pointed domain containing ETS transcription factor): ExTRI2; PMID 28174757, 19549527, 22518155, 23376423
- CRH (corticotropin releasing hormone): ExTRI2; PMID 20080794
